Pathway: protein lipoylation via endogenous pathway
Organism: Erythrobacter litoralis (strain HTCC2594)

Class: Protein modification

Sub-pathway: protein N(6)-(lipoyl)lysine from octanoyl-[acyl-carrier-protein]
Step 1 of 2: Octanoyltransferase, gene lipB (ELI_00410), UniProt Q2NDR7, EC 2.3.1.181
  octanoyl-[ACP] + L-lysyl-[protein] = N(6)-octanoyl-L-lysyl-[protein] + holo-[ACP] + H(+) [RHEA:17665]
  Location: Cytoplasm
  Function: Catalyzes the transfer of endogenously produced octanoic acid from octanoyl-acyl-carrier-protein onto the lipoyl domains of lipoate-dependent enzymes. Lipoyl-ACP can also act as a substrate although octanoyl-ACP is likely to be the physiological substrate.
  Evidence for the pathway: by sequence model
Step 2 of 2: Lipoyl synthase, gene lipA (ELI_06310), UniProt Q2NAD7, EC 2.8.1.8
  [[Fe-S] cluster scaffold protein carrying a second [4Fe-4S](2+) cluster] + N(6)-octanoyl-L-lysyl-[protein] + 2 oxidized [2Fe-2S]-[ferredoxin] + 2 S-adenosyl-L-methionine + 4 H(+) = [[Fe-S] cluster scaffold protein] + N(6)-[(R)-dihydrolipoyl]-L-lysyl-[protein] + 4 Fe(3+) + 2 hydrogen sulfide + 2 5'-deoxyadenosine + 2 L-methionine + 2 reduced [2Fe-2S]-[ferredoxin] [RHEA:16585]
  Cofactors: [4Fe-4S] cluster
  Location: Cytoplasm
  Function: Catalyzes the radical-mediated insertion of two sulfur atoms into the C-6 and C-8 positions of the octanoyl moiety bound to the lipoyl domains of lipoate-dependent enzymes, thereby converting the octanoylated domains into lipoylated derivatives.
  Evidence for the pathway: by sequence model
